Proposed cell-signaling cascade underlying the enhancement of contextual fear conditioning by nicotine
Involvement of Hippocampal Jun-N Terminal Kinase Pathway in the Enhancement of Learning and Memory by Nicotine. Justin W Kenney, et al. Neuropsychopharmacology. 2010 Jan;35(2):483-492. PMC2794924, F5

A proposed cell-signaling cascade underlying the enhancement of contextual fear conditioning by nicotine. Nicotine acts at high-affinity β2-subunit containing nAChRs to directly or indirectly gate calcium through NMDA receptors. Increased intracellular calcium may activate PKC, PKA, or Epac, which are all known to stimulate ERK activation. ERK is known to activate gene transcription through various transcription factors. Alternatively, an unknown cascade may be recruited after nicotine binding to β2-subunit containing nAChRs. Activation of transcription factors may mediate an increase in JNK1 mRNA transcription and lead to an increase in the activation of JNK1. Increased JNK1 activation may lead an enhanced memory through another round of transcriptional activity, activation of microtubule-associated protein (MAP), or other unknown actions. Dashed lines represent hypothetical signaling pathways that nicotine may modify to enhance contextual fear conditioning, and solid lines represent pathways that nicotine is known to modulate to enhance contextual fear conditioning.
